Col28a1 (MGI:MGI:2685312)
Organism: Mus musculus
Type: Gene Ontology causal activity model

Other statements:
- Col28a1 (located in basement membrane (part of Schwann cell; part of dorsal root ganglion)) [PMID 20830809]
- Col28a1 (located in basement membrane) [PMID 16330543]